An enzyme

The enzyme described above: Transferred to 1.14.14.108
EC 1.14.13.162
Class: Oxidoreductases > Acting on paired donors, with incorporation or reduction of molecular oxygen > With NADH or NADPH as one donor, and incorporation of one atom of oxygen into the other donor

Comment
  Transferred entry: 2,5-diketocamphane 1,2-monooxygenase. Now EC 1.14.14.108, 2,5-diketocamphane 1,2-monooxygenase

History
  EC 1.14.13.162 created 1972 as EC 1.14.15.2, transferred 2012 to EC 1.14.13.162, deleted 2018
